Reaction: 3-Methylbutanol + N,N-Dimethyl-4-nitrosoaniline <-> 3-Methylbutanal + 4-(Hydroxylamino)-N,N-dimethylaniline (SABIO-RK)
MetaNetX Reaction: MNXR172137

Rhodococcus erythropolis: NDMA-dependent alcohol dehydrogenase (EC 1.1.99.36).
  N,N-Dimethyl-4-nitrosoaniline + 3-Methylbutanol => 3-Methylbutanal + 4-(Hydroxylamino)-N,N-dimethylaniline; rate law Allosteric feedback inhibition; pH 7, 20 °C; Vmax/Km(3-Methylbutanol) 1.893e+04 s^-1 g^-1, Vmax 5.167e-05 mol s^-1 g^-1, Ki(3-Methylbutanol) 5.3e-05 M, concentration(N,N-Dimethyl-4-nitrosoaniline) 2.8e-05 M, concentration(3-Methylbutanol) 1e-06 to 0.2 M, Km(3-Methylbutanol) 2.8e-06 M